Organism: Rattus norvegicus
Source: PhosphoSitePlus regulatory sites

Modified sites with a known effect (1):
- T402 phosphorylation: PEQSKRStMVGTPYW | domain Pkinase | function: molecular association, regulation | process: cytoskeletal reorganization | protein binding: N-WASP (induced) | PMID 28972183

Protein: Pak2 (p21 (RAC1) activated kinase 2)
Protein type: EC 2.7.11.1; KINASE; Kinase, protein; Protein kinase, STE; Protein kinase, Ser/Thr (non-receptor)
UniProt: Q64303
